Reaction class: C2y-C5a:N2x+*-*+O5a:C1c+C1x-C1c+C1b; N2x-N1a:C2y-*:C8y-C8y
KEGG reaction class RC01188 (atom-type changes at the reaction centre, the different atoms and the matched atoms)

[Substrate-product pairs]
  7,8-Dihydroneopterin 3'-triphosphate / 2,5-Diamino-6-(5'-triphosphoryl-3',4'-trihydroxy-2'-oxopentyl)-amino-4-oxopyrimidine

[Reactions]
  7,8-Dihydroneopterin 3'-triphosphate + H2O <=> 2,5-Diamino-6-(5'-triphosphoryl-3',4'-trihydroxy-2'-oxopentyl)-amino-4-oxopyrimidine (R04639)

[Pathways]
  Folate biosynthesis (rn00790)
  Metabolic pathways (rn01100)

[Orthologs]
  GTP cyclohydrolase IA [EC:3.5.4.16] (K01495)
  GTP cyclohydrolase IB [EC:3.5.4.16] (K09007)
  GTP cyclohydrolase I [EC:3.5.4.16] (K22391)
